Data on one enzyme class from the literature (BRENDA) (part 8 of 8)
Reaction: degradation of blood coagulation factors Va and VIIIa
Function in Mus musculus: physiological function (coagulation-independent cell signaling by aPC appears to be the predominant mechanism underlying its highly reproducible therapeutic efficacy in most animal models of injury and infection. Using a mouse model of Staphylococcus aureus sepsis,marked disease stage-specific effects of the anticoagulant and cell signaling functions of aPC are demonstrated. Factor V and protein S are required for sepsis mortality reduction and suppression of inflammatory gene expression by activated protein C. Procofactor V (cleaved by aPC at R506) and protein S are necessary cofactors for the aPC-mediated inhibition of inflammatory tissue-factor signaling. The antiinflammatory cofactor function of fV involves the same structural features that govern its cofactor function for the anticoagulant effects of aPC, yet its anti-inflammatory activities do not involve proteolysis of activated coagulation factors Va and VIIIa. Sepsis stage-related response to infusion of aPC variants, overview. Inhibition of tissue factor-EPCR-PAR2 signaling by enzyme aPC requires protein S and the factor V B domain. aPC inhibits PAR2 activation by the ternary tissue factor-factor VIIa-factor Xa complex) [Liang 2015]; malfunction (a recombinant APC variant (APCN329Q) mimicking the naturally occurring APC-beta plasma glycoform exhibits superior PAR1 proteolysis at a cleavage site that selectively mediates cytoprotective signaling.Mutant APCN329Q also enhances integrin aMb2-dependent PAR1 proteolysis to exert significantly improved anti-inflammatory activity on macrophages compared with wild-type APC) [Gleeson 2015]; physiological function (activated protein C (APC) is an anticoagulant protease that initiates cell signaling via protease-activated receptor 1 (PAR1) to regulate vascular integrity and inflammatory response. Importance of APC glycosylation in controlling the efficacy of PAR1 proteolysis by APC. Analysis of APC inhibition of cytokine secretion from RAW-264.7 cells. APC-beta exhibits superior inhibition of cerebral injury in murine ischemic stroke) [Gleeson 2015]; malfunction (potent neuroprotection in murine ischemic stroke models is linked to enzyme mutant 3K3A-APC-induced signaling that arises due to APC's cleavage in protease activated receptor 1 at a noncanonical Arg46 site. This cleavage causes biased signaling that provides a major explanation for APC's in vivo mechanism of action for neuroprotective activities. Mice carrying the 46QQ-PAR1 point mutation strongly support the concept that APC-induced, PAR1-dependent biased signaling following Arg46 cleavage is central to APC's in vivo neuroprotective benefits in this model of ischemic stroke) [Griffin 2018]
Function in Mus musculus: metabolism (other cell receptors, especially endothelial cell protein C (EPCR) and PAR3 inter alia, may also significantly contribute to APC-initiated cell signaling. APC anticoagulant and cell signaling pathways and the structure of signaling-selective 3K3A-APC, overview) [Griffin 2018]; physiological function (protein C is a plasma serine protease zymogen whose active form, activated protein C (APC), exerts potent anticoagulant activity. In addition to its antithrombotic role as a plasma protease, pharmacologic APC is a pleiotropic protease that activates diverse homeostatic cell signaling pathways via multiple receptors on many cells. Enzyme APC shows cytoprotective and neurogenerative activities which most often, but not always, involve PAR1 and EPCR, often other receptors are required, such as PAR3, sphingosine phosphate 1 receptor 1 (S1P1), the integrin Mac-1 or other beta1 and beta3 integrins, apolipoprotein E receptor 2, epidermal growth factor receptor, and Tie-2 (tunica intima endothelial receptor tyrosine kinase 2). Neuroprotective effects of APC in the neurovascular space and in neurons, overview. APC's neuronal protective actions require PAR1 and PAR3. Enzyme mutant 3K3A-APC promotes neurogenesis in vitro as well as in vivo in the murine middle cerebral artery occlusion stroke model, using human fetal neural stem and progenitor cells) [Griffin 2018]
Source tissue in Mus musculus: blood plasma [Satou 2015, Griffin 2018]; macrophage [Quinn 2015, Gleeson 2015]; bone marrow [Liang 2015]; bone marrow-derived dendritic cell [Liang 2015]; monocyte [Liang 2015]; RAW-264.7 cell [Liang 2015, Gleeson 2015]; APC-induced signaling, that involves PAR, is thought to occur in caveola, where EPCR-bound APC cleaves PAR1 [Griffin 2018]
Post-translational modification in Mus musculus: proteolytic modification (proteolytic cleavage and activation by thrombin removing the activation peptide, thrombomodulin and endothelial cell protein C receptor PAR-1 are required for efficient enzyme activation) [Griffin 2007]; glycoprotein [Quinn 2015]; glycoprotein (naturally occurring APC-beta plasma glycoform) [Gleeson 2015]; proteolytic modification (the physiologic mechanism for protein C activation involves proteolysis at Arg169 in EPCR-bound protein C by thrombomodulin-bound thrombin) [Griffin 2018]
Variants in Mus musculus: knockout mice show perinatal lethality, reduced enzyme levels permit birth and growth but lead to thrombosis and inflammation with an early onset [Griffin 2007]; human APC variants specifically designed to possess divergent anti-coagulant and signalling properties are created by ablation of a substrate-binding exosite for FVa on the surface of the APC serine protease domain (APC-R229A/R230A, APC-K191A/K192A/K193A and a combination of these mutations, termed 5A-APC). These variants signal normally via EPCR-PAR1 on endothelial cells, but possess severely attenuated ability to degrade FVa and thus inhibit coagulation. In animal models of endotoxemia, APC-5A exhibits comparable ability to protect mice from LPS-induced lethality as wild-type APC, illustrating the limited requirement for APC anti-coagulant function to reduce LPS-mediated mortality, at least in mice. These mutant variants are also shown to be equally protective in rodent models of ischaemic stroke and APC-K191A/K192A/K193A (APC-3K3A) is assessed in a phase II clinical trial as an adjunctive neuroprotective therapy in combination with t-PA (EC 3.4.21.68) postischaemic stroke [Quinn 2015]; a signaling-selective 5A-aPC variant lacks deleterious effects upon early administration [Liang 2015]; R506Q (site-directed mutagenesis, the Leiden mutation, abrogates the anti-inflammatory cofactor function of factor V for activated protein C) [Liang 2015]; neuroprotective activity of a murine APC variant with limited anticoagulant activity (mAPCPS) is compared with an identical APC variant except for the absence of glycosylation at the APC-beta sequon (mAPCPS/N329Q). mAPCPS/N329Q limits cerebral ischemic injury and reduces brain lesion volume significantly more effectively than mAPCPS [Gleeson 2015]; N329Q (the recombinant APC variant APCN329Q mimics the glycosylation pattern of the endogenous plasma APC-beta glycoform and exhibits significantly enhances PAR1-dependent cytoprotective activity on endothelial cells compared with wild-type APC, determination of the molecular basis for superior APC-beta cytoprotective signaling) [Gleeson 2015]; K191A/K192A/K193A (engineering of APC by site-directed mutagenesis provided a signaling selective APC mutant with 3 Lys residues replaced by 3 Ala residues, 3K3A-APC, that lacks over 90% anticoagulant activity but retains normal cell signaling activities. The 3K3A-APC mutant exerts multiple potent neuroprotective activities, which require the G-protein-coupled receptor, protease activated receptor 1 (PAR1). Potent neuroprotection in murine ischemic stroke models is linked to 3K3A-APC-induced signaling that arises due to APC's cleavage in protease activated receptor 1 at a noncanonical Arg46 site) [Griffin 2018]
pH optimum in Mus musculus: 8 (assay at) [Satou 2015]
Temperature optimum in Mus musculus: 22 °C (assay at room temperature) [Satou 2015]
Application in Mus musculus: medicine (protective effect of recombinant APC administration in animals subject to Escherichia coli-induced sepsis. Possible effects of APC administration may include attenuation of the proinflammatory cytokine storm, re-balancing dysregulated haemostasis or degradation of cytotoxic extracellular histones that circulate during sepsis. Successful pre-clinical animal studies indicate that the neuroprotective effects of recombinant APC do not require anti-coagulant activity for therapeutic benefit to be achieved. The bleeding risk associated with the use of recombinant APC in the treatment of severe sepsis and apparent lack of requirement for APC anti-coagulant function for protective activity in murine endotoxemia and stroke models prompted the development of APC variants with selectively diminished anti-coagulant activity. APC variants that possess limited anti-coagulant function but normal cytoprotective signalling activity represent a potentially safer alternative to recombinant wild-type APC in disease settings in which APC has been shown to be protective) [Quinn 2015]
Natural substrates and products in Rattus norvegicus: the protein C pathway plays an important role in vascular function, and acquired deficiency during sepsis is associated with increased organ damage and dysfunction, and mortality, cecal ligation and puncture model, overview, activated protein C acts as feedback inhibitor of thrombin production and has receptor-mediated anti-inflammatory and cytoprotective effects, treatment with activated protein C results in suppression of cytokine response and improved organ function [Sharma 2008]
Substrates and products in Rattus norvegicus: the activated protein C reduces endotoxin-induced white matter injury in the developing rat brain, the activated enzyme attenuates the lipopolysaccharide-induced protein expression of inflammatory cytokines, tumor necrosis factor-alpha, nd interleukin-6 in treated brains, overview [Yesilirmak 2007]
Function in Rattus norvegicus: physiological function (activated protein C has a protective efficacy against ischemia-reperfusion injury in several organs, e.g. in myocardium, possible mechanism, overview. The enzyme improves ischemia-reperfusion injury in spinal cord as neuroprotective effect through insulin like growth factor and AKT1 cascade. AKT1 is one of signals that prevent from heart failure) [Maehata 2012]
Source tissue in Rattus norvegicus: kidney [Sharma 2008]; liver [Sharma 2008]; lung [Sharma 2008]; brain [Yesilirmak 2007]; heart [Maehata 2012]
Post-translational modification in Rattus norvegicus: proteolytic modification (in thrombotic stress, the protein C zymogen is converted to its active form by thrombin in complex with endothelial surface thrombomodulin) [Sharma 2008]
Cloning in Rattus norvegicus: expression in AV12-664 cells, activation with rat thrombomodulin/bovine thrombin complex [Sharma 2008]
Natural substrates and products in Mus musculus C57/BL6J: ghrelin + H2O -> ? (ghrelin is converted into smaller fragments in blood plasma in circulation under thrombotic and inflammatory conditions) [Satou 2015]
Substrates and products in Mus musculus C57/BL6J: Boc-Leu-Ser-Thr-Arg-4-nitroanilide + H2O -> Boc-Leu-Ser-Thr-Arg + 4-nitroaniline [Satou 2015]; both acyl and desacyl ghrelin are hydrolyzed at the peptide bond between Arg15 and Lys16, generating an N-terminal peptide consisting of the first 15 residues [Satou 2015]; octanoyl-ghrelin + H2O -> octanoyl ghrelin(1-15) + ? (preferred substrate) [Satou 2015]; octanoyl-truncated ghrelin + H2O -> ghrelin(1-15) + ? (octanoyl-truncated ghrelin(1-15) activates GHSR1a-dependent signaling similar to the full-length peptide) [Satou 2015]
Natural substrates and products in Sus scrofa: activated protein C downregulates p38 mitogen-activated protein kinase p53 and improves clinical parameters in an in-vivo model of septic shock, overview [Nold 2007]
Source tissue in Sus scrofa: liver [Nold 2007]

Enzyme: EC 3.4.21.69: Protein C (activated).
Names used in Mus musculus: Activated protein C [Griffin 2007, Satou 2015, Quinn 2015, Liang 2015, Gleeson 2015, Griffin 2018]; APC [Griffin 2007, Satou 2015, Quinn 2015, Liang 2015, Gleeson 2015, Griffin 2018]; anticoagulant serine protease-activated protein C [Satou 2015]; ghrelin endopeptidase [Satou 2015]; anticoagulant-activated protein C [Quinn 2015]; PROC [Griffin 2018]
Protein in Rattus norvegicus: studied in [Sharma 2008, Yesilirmak 2007, Maehata 2012]
Names used in Rattus norvegicus: Activated protein C [Sharma 2008, Yesilirmak 2007, Maehata 2012]; APC [Yesilirmak 2007, Maehata 2012]
Protein in Mus musculus C57/BL6J: studied in [Satou 2015]
Protein in Sus scrofa: German Landrace piglets [Nold 2007]
Protein in Rattus norvegicus Sprague-Dawley: studied in [Maehata 2012]

References:
[Sharma 2008] Sharma, G.R.; Gerlitz, B.; Berg, D.T.; Cramer, M.S.; Jakubowski, J.A.; Galbreath, E.J.; Heuer, J.G.; Grinnell, B.W. Activated protein C modulates chemokine response and tissue injury in experimental sepsis (2008), Adv. Exp. Med. Biol., 614, 83-91.
[Yesilirmak 2007] Yesilirmak, D.C.; Kumral, A.; Baskin, H.; Ergur, B.U.; Aykan, S.; Genc, S.; Genc, K.; Yilmaz, O.; Tugyan, K.; Giray, O.; Duman, N.; Ozkan, H. Activated protein C reduces endotoxin-induced white matter injury in the developing rat brain (2007), Brain Res., 1164, 14-23.
[Griffin 2007] Griffin, J.H.; Fernandez, J.A.; Gale, A.J.; Mosnier, L.O. Activated protein C (2007), J. Thromb. Haemost., 5 Suppl 1, 73-80.
[Nold 2007] Nold, M.F.; Nold-Petry, C.A.; Fischer, D.; Richter, B.; Blaheta, R.; Pfeilschifter, J.; Muhl, H.; Schranz, D.; Veldman, A. Activated protein C downregulates p38 mitogen-activated protein kinase and improves clinical parameters in an in-vivo model of septic shock (2007), Thromb. Haemost., 98, 1118-1126.
[Satou 2015] Satou, M.; Nishi, Y.; Hishinuma, A.; Hosoda, H.; Kangawa, K.; Sugimoto, H. Identification of activated protein C as a ghrelin endopeptidase in bovine plasma (2015), J. Endocrinol., 224, 61-73.
[Maehata 2012] Maehata, Y.; Miyagawa, S.; Sawa, Y. Activated protein C has a protective effect against myocardial I/R injury by improvement of endothelial function and activation of AKT1 (2012), PLoS ONE, 7, e38738.
[Quinn 2015] Quinn, L.M.; Drakeford, C.; O'Donnell, J.S.; Preston, R.J. Engineering activated protein C to maximize therapeutic efficacy (2015), Biochem. Soc. Trans., 43, 691-695 .
[Liang 2015] Liang, H.P.; Kerschen, E.J.; Basu, S.; Hernandez, I.; Zogg, M.; Jia, S.; Hessner, M.J.; Toso, R.; Rezaie, A.R.; Fernandez, J.A.; Camire, R.M.; Ruf, W.; Griffin, J.H.; Weiler, H. Coagulation factor V mediates inhibition of tissue factor signaling by activated protein C in mice (2015), Blood, 126, 2415-2423 .
[Gleeson 2015] Gleeson, E.M.; Dichiara, M.G.; Salicio, A.; Quinn, L.M.; Drakeford, C.; Russell, S.E.; Walsh, P.T.; Orbe, J.; Hermida, J.; Smith, O.P.; O'Donnell, J.S.; Montes, R.; Preston, R.J. Activated protein C beta-glycoform promotes enhanced noncanonical PAR1 proteolysis and superior resistance to ischemic injury (2015), Blood, 126, 915-919 .
[Griffin 2018] Griffin, J.H.; Zlokovic, B.V.; Mosnier, L.O. Activated protein C, protease activated receptor 1, and neuroprotection (2018), Blood, 132, 159-169 .